Reaction: CO2 + Aminoacetone <-> L-2-Amino-3-oxobutanoate (SABIO-RK)
Pathways: Glycine, Serine and Threonine metabolism; Metabolic pathways
KEGG Reaction: R03758